MNXR170333: geranylgeranyl-diphosphate hydratase (ent-8alpha-hydroxylabd-13-en-15-yl-diphosphate-forming)

Reaction: (2E,6E,10E)-geranylgeranyl diphosphate + H2O = ent-8alpha-hydroxylabd-13-en-15-yl diphosphate
Mass and charge balanced.
Compounds:
- (2E,6E,10E)-geranylgeranyl diphosphate (MNXM728266; chebi:58756), C20H33O7P2, charge -3, SMILES CC(C)=CCC/C(C)=C/CC/C(C)=C/CC/C(C)=C/COP(=O)([O-])OP(=O)([O-])[O-]
- H2O (WATER; mnx:WATER), H2O, charge 0, SMILES [H]O[H]
- ent-8alpha-hydroxylabd-13-en-15-yl diphosphate (MNXM745454; chebi:138223), C20H35O8P2, charge -3, SMILES C/C(=C\COP(=O)([O-])OP(=O)([O-])[O-])CC[C@H]1[C@]2(C)CCCC(C)(C)[C@H]2CC[C@]1(C)O
EC numbers: 4.2.1.173 (ent-8alpha-hydroxylabd-13-en-15-yl diphosphate synthase)

The same reaction in each source database:
- KEGG R11820 (geranylgeranyl-diphosphate hydratase (ent-8alpha-hydroxylabd-13-en-15-yl-diphosphate-forming); ent-8alpha-hydroxylabd-13-en-15-yl-diphosphate hydro-lyase): ent-8alpha-Hydroxylabd-13-en-15-yl diphosphate <=> Geranylgeranyl diphosphate + H2O
- MetaCyc RXN-18891: ent-8alpha-hydroxylabd-13-en-15-yl diphosphate <= geranylgeranyl diphosphate + H2O
- Rhea 54648: ent-8alpha-hydroxylabd-13-en-15-yl diphosphate = (2E,6E,10E)-geranylgeranyl diphosphate + H2O
- ModelSEED rxn47684: ent-8alpha-hydroxylabd-13-en-15-yl diphosphate = H2O + Geranylgeranyl diphosphate
